BcmF, 2OG-Fe(II) oxygenase (MITE MITE0000436; uniprot UPI000C07B921, genpept PPT15945.1)

Organism: Streptomyces cinnamoneus
Cluster: bicyclomycin (MIBiG BGC0001468)
Cofactors: a-Ketoglutaric acid, Fe

Reaction 1: dehydrogenation. BcmF performs dehydrogenation of the isoleucyl side chain to produce the final product bicyclomycin
  CC1CCO[C@]2(C(O)[C@@](C)(O)CO)NC(=O)[C@@]1(O)NC2=O => C=C1CCO[C@]2(C(O)[C@@](C)(O)CO)NC(=O)[C@@]1(O)NC2=O
  reaction SMARTS: [#6:1](-[#8:21])(-[#6@@:16](-[#6:20])(/[#8:19])-[#6:17]-[#8:18])\[#6@@:2]12-[#7:15]-[#6:13](=[#8:14])-[#6@@:8](\[#8:12])(-[#7:9]-[#6:10]-1=[#8:11])-[#6:6](-[#6])-[#6:5]-[#6:4]-[#8:3]-2>>[#6:1](-[#8:21])(-[#6@@:16](-[#6:20])(/[#8:19])-[#6:17]-[#8:18])\[#6@@:2]12-[#7:15]-[#6:13](=[#8:14])-[#6@@:8](\[#8:12])(-[#7:9]-[#6:10]-1=[#8:11])-[#6:6](=[#6:1])-[#6:5]-[#6:4]-[#8:3]-2
  evidence: In vitro assay, Knock-out studies; doi:10.1038/s41598-019-56747-7

References: doi:10.1038/s41598-019-56747-7, doi:10.1021/acs.biochem.7b00943